Oxidized ceramide <=> Dihydroceramide
KEGG reaction R13564

[Equation]
Oxidized ceramide <=> Dihydroceramide

[Compounds]
* Dihydroceramide (C12126, C19H38NO3R)
* Oxidized ceramide (C23072, C19H36NO3R)

[Pathways]
* Sphingolipid metabolism (map00600)

[Enzymes]
* (EC 1.-.-.-)

[Orthologs]
* ceramide reductase (cerR, K28561)

[Comment]
* ceramide reductase
